kuwanon H
Mus musculus, Comparative Toxicogenomics Database, MeSH C095195

Interactions in context:
- kuwanon H inhibits the reaction [GRP protein binds to GRPR protein] (PMID 7646517)
- kuwanon H binds to and results in decreased activity of GRPR protein (PMID 7646517)
